Organism: Homo sapiens

Regulation collected from pathway and interaction resources:
- FOXP3 (Forkhead box protein P3) regulates transcription of [this gene product] [HTRIdb; PMID 20554955]

Intercellular roles and location: plasma membrane, receptor

Target: TRAV25
Identifier: A0A0B4J276
Protein name: T cell receptor alpha variable 25